Nsf: innate immunity interactions
Curated in InnateDB. Organism: Mus musculus.

- Stat4 interacts with Nsf (transcriptional regulation; Nsf dna). chromatin immunoprecipitation array, CD4-positive helper T cell, PMID 19710469